MNXR130303: reaction in the MetaNetX namespace

Reaction: NADH + H(+) + juglone = 1,4,5-Naphthalenetriol + NAD(+)
Mass and charge balanced.
Compounds:
- NADH (MNXM10; chebi:57945), C21H27N7O14P2, charge -2, SMILES NC(=O)C1=CN([C@@H]2O[C@H](COP(=O)([O-])OP(=O)([O-])OC[C@H]3O[C@@H](N4C=NC5=C4N=CN=C5N)[C@H](O)[C@@H]3O)[C@@H](O)[C@H]2O)C=CC1
- H(+) (MNXM1; mnx:PROTON), H, charge 1, SMILES [H+]
- juglone (MNXM3626; chebi:15794), C10H6O3, charge 0, SMILES O=C1C=CC(=O)C2=C(O)C=CC=C12
- 1,4,5-Naphthalenetriol (MNXM115757; chebi:173810), C10H8O3, charge 0, SMILES OC1=CC=CC2=C(O)C=CC(O)=C12
- NAD(+) (MNXM8; chebi:57540), C21H26N7O14P2, charge -1, SMILES NC(=O)C1=CC=C[N+]([C@@H]2O[C@H](COP(=O)([O-])OP(=O)([O-])OC[C@H]3O[C@@H](N4C=NC5=C4N=CN=C5N)[C@H](O)[C@@H]3O)[C@@H](O)[C@H]2O)=C1
EC numbers: 1.11.1.1 (NADH peroxidase); 1.6.5.2 (NAD(P)H dehydrogenase (quinone))

The same reaction in each source database:
- SABIO-RK 11192: NADH + H+ + 5-Hydroxy-1,4-naphthoquinone = NAD+ + 1,4,5-Naphthalenetriol
